Beta-alanine biosynthesis in Drosophila melanogaster (Fruit fly)

Class: Amino-acid biosynthesis

Member: Dihydropyrimidinase CRMP, gene CRMP, UniProt Q8IPQ2, EC 3.5.2.2
  5,6-dihydrouracil + H2O => 3-(carbamoylamino)propanoate + H(+) [RHEA:16121] PMID:22649077
  5,6-dihydrothymine + H2O => 3-(carbamoylamino)-2-methylpropanoate + H(+) [RHEA:37335]
  Cofactors: Zn(2+)
  Evidence for the pathway: curator inference (PMID:16361227)
Member: Beta-ureidopropionase pyd3, gene pyd3, UniProt Q9VI04, EC 3.5.1.6
  3-(carbamoylamino)-2-methylpropanoate + H2O + 2 H(+) => (R)-3-amino-2-methylpropanoate + NH4(+) + CO2 [RHEA:37339]
  3-(carbamoylamino)propanoate + H2O + 2 H(+) => beta-alanine + NH4(+) + CO2 [RHEA:11184]
  Location: Cytoplasm
  Evidence for the pathway: curator inference (PMID:16361227)
Member: Dihydropyrimidine dehydrogenase [NADP(+)] su(r), gene su(r), UniProt Q9W374, EC 1.3.1.2
  uracil + NADPH + H(+) => 5,6-dihydrouracil + NADP(+) [RHEA:18093]
  thymine + NADPH + H(+) => 5,6-dihydrothymine + NADP(+) [RHEA:58284]
  Cofactors: FAD, FMN, [4Fe-4S] cluster
  Location: Cytoplasm, cytosol
  Function: Catalyzes the reduction of uracil and thymine in the initial step of reductive pyrimidine catabolism, a pathway that yields beta-alanine from uracil and beta-aminoisobutyrate from thymine (PubMed:16361227). Also capable of degrading the chemotherapeutic drug 5-fluorouracil (PubMed:16361227).
  Evidence for the pathway: by similarity
